NDRG1: pathway-derived functional interactions
Reactome functional interaction network. Organism: Homo sapiens.

- NDRG1 is acted on by [expression control] E2F1, SMARCB1, STAT3.